Regulator: RNF216
Type: protein
Organism: Homo sapiens
Identifier: Q9NWF9
Protein name: E3 ubiquitin-protein ligase RNF216

Targets:
1. RNF216 destabilizes TLR8 by polyubiquitination. PMID 31385713
2. RNF216 destabilizes RIPK1 by ubiquitination. PMID 16968706
3. RNF216 destabilizes TICAM1 by ubiquitination. PMID 16968706
4. RNF216 destabilizes TIRAP by ubiquitination. PMID 16968706
5. RNF216 destabilizes TLR4 by ubiquitination. PMID 15107846
6. RNF216 destabilizes TLR9 by ubiquitination. PMID 15107846